Flavonoid biosynthesis

Organism: Oryza sativa
Source: Plant Reactome R-OSA-1119531; GO: flavonoid biosynthetic process (GO:0009813)

flavonoid biosynthesis: Flavonoids are secondary metabolites formed from phenylpropanoid and fatty acid derivatives
Developed by Gramene.org
References, PMID: 11553733, 16094442

Part of: Secondary metabolism

Steps in order:

Reaction 1: 4-coumarate--CoA ligase
4-coumarate + ATP + CoA-SH -> 4-coumaroyl-CoA + PPi + AMP
Compartment: cytosol
Enzyme or catalyst: 4-coumarate--CoA ligase, ligase activity (EC 6)
4-coumarate is converted into 4-coumaroyl-CoA by enzymatic activity of 4-coumarate--CoA ligase.
Where:
  4-coumarate = trans-4-coumaric acid
  CoA-SH = coenzyme A(4-)
  4-coumarate--CoA ligase = any of 4 coumarate-CoA ligase like 7 (LOC_OS07G17970.1) (4CLL7), 4 coumarate-CoA ligase like 2 (LOC_OS02G46970.1) (4CL2), 4-coumarate--CoA ligase-like 7 (LOC_OS03G05780.1) (4CLL1), 4 coumarate-CoA ligase like 3 (LOC_OS02G08100.1) (4CL3), 4-coumarate-CoA ligase like 6 (LOC_OS01G67540.1) (4CLL6), 4 coumarate-CoA ligase like 4 (LOC_OS06G44620.1) (4CL4), 4-coumarate--CoA ligase like 5 (LOC_Os08g34790.1) (4CL5), 4 coumarate-CoA ligase like 4 (LOC_OS03G04000.1) (4CLL4), 4 coumarate-CoA ligase like 9 (LOC_OS04G24530.1) (4CLL9), 4 coumarate-CoA ligase like 2 (LOC_OS10G42800.1) (4CLL2), 4 coumarate-CoA ligase like 1 (LOC_OS08G14760.1) (4CL1), 4 coumarate-CoA ligase like 3 (LOC_OS08G04770.1) (4CLL3), 4 coumarate-CoA ligase like 5 (LOC_OS01G67530.1) (4CLL5)
Followed by: step 5, step 2
Leads on, in another pathway, to: 4-coumaroyl-CoA+coumaroyl-CoA+NADPH->coumaraldehyde+NADP++coenzyme A (in Phenylpropanoid biosynthesis); 4-coumaroyl-CoA+quinate+coumaroyl-CoA->4-coumaroylquinate+coenzyme A (in Phenylpropanoid biosynthesis); 4-coumaroyl-CoA+shikimate+coumaroyl-CoA->4-coumaroylshikimate+coenzyme A (in Phenylpropanoid biosynthesis)

Reaction 2: Naringenin-chalcone synthase
4-coumaroyl-CoA + coumaroyl-CoA + 3 Mal-CoA -> apigenin + 3 CO2 + 4 CoA-SH
Compartment: cytosol
Enzyme or catalyst: chalcone synthase, naringenin-chalcone synthase activity (EC 2.3.1.74)
4-coumaroyl-CoA is converted into naringenin chalcone by enzymatic activity of chalcone synthase.
Where:
  Mal-CoA = malonyl-CoA(5-)
  chalcone synthase = any of chalcone synthase (LOC_OS11G32650.1) (CHS1), chalcone synthase (LOC_OS07G11440.1) (CHS2)
Followed by: step 3

Reaction 3: Chalcone isomerase
apigenin -> naringenin
Compartment: cytosol
Enzyme or catalyst: chalcone isomerase (LOC_Os03g60509.1) (CHI), chalcone isomerase activity (EC 5.5.1.6)
Naringenin chalcone is converted into naringenin by enzymatic activity of chalcone isomerase.
Where:
  naringenin = (S)-naringenin
Followed by: step 4

Reaction 4: Naringenin 3-dioxygenase
naringenin + O2 + 2OG -> CO2 + SUCCA + dihydrokaempferol
Compartment: cytosol
Enzyme or catalyst: naringenin,3-dioxygenase, flavanone 3-dioxygenase activity (EC 1.14.11.9)
Niringenin is converted into dihydrokaempferol by enzymatic activity of naringenin 3-dioxygenase.
Where:
  2OG = 2-oxoglutarate(2-)
  SUCCA = succinate(2-)
  naringenin,3-dioxygenase = any of flavonol synthase/flavanone 3-hydroxylase (LOC_OS11G25060.1), naringenin,2-oxoglutarate 3-dioxygenase (LOC_OS04G56700.1) (F3H-1)

Reaction 5: 4-coumaroyl-CoA+coumaroyl-CoA+malonyl-CoA+NADPH->isoliquiritigenin+coenzyme A+CO2+NADP++H2O
4-coumaroyl-CoA + coumaroyl-CoA + NADPH + 3 Mal-CoA + H+ -> isoliquiritigenin + 3 CO2 + NADP+ + H2O + 4 CoA-SH
Compartment: cytosol
Enzyme or catalyst: chalcone synthase, acyltransferase activity, transferring groups other than amino-acyl groups (EC 2.3.1)
4-coumararoyl-CoA is converted into isoliquiritigenin by enzymatic activity of 6'-deoxychalcone synthase.

Genes (18): 4CL1, 4CL2, 4CL3, 4CL4, 4CL5, 4CLL1, 4CLL2, 4CLL3, 4CLL4, 4CLL5, 4CLL6, 4CLL7, 4CLL9, CHI, CHS1, CHS2, F3H-1, LOC_Os11g25060